Organism: Homo sapiens
Source: HPA subcellular, main location

Members (10):
- BIRC2, CTSV, CTTNBP2NL, DNAAF9, EEF1B2, FKBP6, SIGIRR, SUCO, ZNF117, ZNF660

Category: Cytosol;Nucleoli fibrillar center